Compound: 4-Methylumbelliferone
KEGG compound C03081
Also called: Hymecromone

[Properties]
  Formula: C10H8O3
  Exact mass: 176.0473
  Mol weight: 176.17

[Reactions]
  4-Methylumbelliferyl acetate + H2O <=> 4-Methylumbelliferone + Acetate (R04141, EC 3.1.1.56)

[Comment]
  Same as: D00170

[Cross-references]
  CAS: 90-33-5
  PubChem: 5979
  ChEBI: 17224
  PDB-CCD: 4MU[PDBj]
  NIKKAJI: J3.914D
